Pathway: polypeptide chain elongation
Organism: Salmonella paratyphi A (strain ATCC 9150 / SARB42)

Class: Protein biosynthesis

Member: Elongation factor P, gene efp (SPA4151), UniProt Q5PL77
  Location: Cytoplasm
  Function: Involved in peptide bond synthesis. Alleviates ribosome stalling that occurs when 3 or more consecutive Pro residues or the sequence PPG is present in a protein, possibly by augmenting the peptidyl transferase activity of the ribosome. Modification of Lys-34 is required for alleviation.
  Evidence for the pathway: by sequence model
Member: Elongation factor protein EfpL, gene efpL (SPA0640), UniProt Q5PE39
  Location: Cytoplasm
  Function: Involved in peptide bond synthesis. Alleviates ribosome stalling at di-proline-containing sequences; in rare cases stalled nascent peptides lacking di-Pro can also be rescued.
  Evidence for the pathway: by sequence model
